1-phenylimidazole
Rattus norvegicus, Comparative Toxicogenomics Database, MeSH C037738

Interactions in context:
- 1-phenylimidazole inhibits the reaction [[[[CYP2E1 protein results in increased oxidation of furan] which results in increased chemical synthesis of malealdehyde] which co-treated with Glutathione] results in increased glutathionylation of malealdehyde] (PMID 21842885)
- 1-phenylimidazole inhibits the reaction [CYP2E1 protein results in increased reduction of Tirapazamine] (PMID 7710944)
